Organism: Homo sapiens

Steps in order:

1. Cross-linking of FCGRIIA with IgG-coated Ag
Reaction: FCGR2A + Antigen:IgG => IgG-Ag:FCGRIIA
Takes place in: plasma membrane
FCGRII (CD32) is a low-affinity receptor encoded by three different genes (A, B and C) (Brooks et al. 1989). FCGRIIA functions as a single-chain transmembrane receptor containing both the ligand-binding extracellular domain and a signal transducing cytoplasmic domain that contains distinct immunoreceptor tyrosine-based activation motif (ITAM). This ITAM-like domain in FCGRIIA contains two YXXL motifs with a spacer sequence of 12 amino acids instead of the usual 7. Isoform FCGRIIB is expressed in various leukocytes, including human monocytes and, as opposed to the activating Fc receptors it has an immunoreceptor tyrosine-based inhibitory motif (ITIM) and negatively regulates phagocytosis (Van den Herik-Oudijk IE et al. 1995, Mitchell et al. 1994, Tridandapani et al. 2002).
The first step in Fc-gamma receptor (FCGR) phagocytosis is binding and clustering of FCGRs by IgG-coated foreign particles. FCGR are clustered at the cell surface by multivalent antigen-antibody complexes and recruited to lipid raft micro domains; monovalent ligand binding is insufficient to generate a signal. This cross-linking results in the localization of FCGRs into lipid rafts and this may aid in recruiting and complexing with additional signalling proteins associated with lipid rafts (Bournazos et al. 2009, Kwiatkowska & Sobota 2001, Kono et al. 2002). This is followed by phosphorylation of the tyrosine residues within the ITAM located on the cytoplasmic portion of FCGRIIA by membrane-associated tyrosine kinases of the Src family (Mitchell et al. 1994).
Where:
  Antigen:IgG = complex of IgG, Antigen
  IgG = complex of 2 Ig Antibody Light Chain, 2 IgG Heavy Chain
  Ig Antibody Light Chain = any of Ig Kappa, Ig Lambda
  Ig Kappa = complex of Ig Kappa Light Chain V Region, IGKC
  Ig Kappa Light Chain V Region = any of IGKV4-1, IGKV1-5, IGLV(23-?), IGKV A18 (IGKV2-29), Ig kappa chain V region EV15 (IGKV5-2), Ig kappa chain V-I region AG (IGKV1D-33), Ig kappa chain V-I region AU (IGKV1D-33), Ig kappa chain V-I region BAN (IGKV1-16), Ig kappa chain V-I region DEE (IGKV1D-39), Ig kappa chain V-I region Daudi (IGKV1D-39), Ig kappa chain V-I region Gal (IGKV1-17), Ig kappa chain V-I region HK101 (IGKV1D-16), Ig kappa chain V-I region Wes (IGKV1D-12), Ig kappa chain V-II region Cum (IGKV2D-40), Ig kappa chain V-II region FR (IGKV2D-28), Ig kappa chain V-II region RPMI 6410 (IGKV2-30), Ig kappa chain V-III region B6 (IGKV3-20), Ig kappa chain V-III region POM (IGKV3-15), Ig kappa chain V-III region VG (IGKV3-11), IGHV1-2, IGKV1-12, IGKV2-28 (IGKV2D-28), IGKV2D-30, IGKV3D-20
  Ig Lambda = complex of Ig Lambda C region, Ig Lambda Light Chain V Region
  Ig Lambda C region = any of IGLC1, IGLC2, IGLC3, IGLC6, IGLC7
  Ig Lambda Light Chain V Region = any of IGLV8-61(1-?), IGLV4-3, IGLV1-36(1-?), IGLV2-18(1-?), IGLV2-33(1-?), IGLV3-16(1-?), IGLV5-37(1-?), IGLV1-40(1-?), IGLV1-44(1-?), IGLV3-22(1-?), IGLV7-43(1-?), IGLV5-45(1-?), IGLV4-60(1-?), IGLV10-54(1-?), IGLV2-11(1-?), IGLV2-23(1-?), IGLV3-25(1-?), IGLV3-27(1-?), IGLV3-12(1-?), IGLV7-46(1-?), IGLV11-55(1-?), IGLV4-69(1-?), Ig lambda chain V region 4A (IGLV7-43), Ig lambda chain V-I region HA (IGLV1-47), Ig lambda chain V-I region NEW (IGLV1-51), Ig lambda chain V-I region NEWM (IGLV1-40), Ig lambda chain V-I region VOR (IGLV1-44), Ig lambda chain V-II region BOH (IGLV2-11), Ig lambda chain V-II region MGC (IGLV2-8), Ig lambda chain V-II region NEI (IGLV2-23), Ig lambda chain V-II region TOG (IGLV2-14), Ig lambda chain V-III region LOI (IGLV3-21), Ig lambda chain V-III region SH (IGLV3-19), Ig lambda chain V-IV region Bau (IGLV3-1), Ig lambda chain V-IV region Hil (IGLV3-25), Ig lambda chain V-IV region Kern (IGLV3-27), Ig lambda chain V-VI region AR (IGLV6-57)
  IgG Heavy Chain = complex of Ig Heavy Chain V Region, IgG C region
  Ig Heavy Chain V Region = any of IgH heavy chain V-III region VH26 precursor (IGHV3-23), IGHV7-81(1-?), IGHV(1-?), Ig heavy chain V-I region EU (IGHV1-69), Ig heavy chain V-I region HG3 (IGHV1-46), Ig heavy chain V-II region MCE (IGHV2-5), Ig heavy chain V-II region NEWM (IGHV4-59), Ig heavy chain V-II region OU (IGHV2-70), Ig heavy chain V-II region WAH (IGHV4-39), Ig heavy chain V-III region BRO (IGHV3-13), Ig heavy chain V-III region BUT (IGHV3-53), Ig heavy chain V-III region CAM (IGHV3-30), Ig heavy chain V-III region DOB (IGHV3-9), Ig heavy chain V-III region JON (IGHV3-7), Ig heavy chain V-III region KOL (IGHV3-33), Ig heavy chain V-III region TRO (IGHV3-11), Ig heavy chain V-III region WEA (IGHV3-48), Ig heavy chain V-II region ARH-77 (IGHV4-34), IGHV1-2
  IgG C region = any of IGHG1, IGHG2, IGHG3, IGHG4
  IgG-Ag:FCGRIIA = complex of FCGR2A, Antigen:IgG
Evidence (PubMed): 19494328, 2529342, 7718892, 12077245, 11741917, 7521687, 11298323
Followed by: step 4

2. Cross-linking of FCGRIIIA with IgG-coated Ag
Reaction: Antigen:IgG + FCGRIIIA:CD3G/CD3Z dimers => IgG-Ag:FCGRIIIA:CD3G/CD3Z dimers
Takes place in: plasma membrane
FCGRIII (CD16) is a low affinity Fc gamma receptor and is encoded by two genes (A and B), the transmembrane form FCGRIIIA and the GPI anchored FCGRIIIB (Edberg et al. 1989). FCGRIIIA is involved in phagocytosis and is expressed in macrophages and natural killer cells as a multi chain complex consisting of a single alpha chain containing IgG binding domains and a signal transducing gamma and/or zeta dimer (Wirthmuller et al. 1992, Lanier et al. 1989, Garcia Garcia & Rosales 2002). Both gamma and zeta chains contain a conserved immunoreceptor tyrosine based activation motif (ITAM), which has 2 copies of the YXXL sequence (Isakov 1997). However, the gamma chain of FCGRIIIA is approximately sixfold more efficient in mediating phagocytosis than the zeta subunit (Park & Schreiber 1995). Phosphorylation of the conserved tyrosine residues of the ITAM in these accessory proteins is required for the phagocytic signal mediated by FCRGIIIA.
The first step in Fc-gamma receptor (FCGR) phagocytosis is binding and clustering of FCGRs by IgG-coated foreign particles (For this particular pathway the coated foreing particle is the Leishmania parasite). FCGR are clustered at the cell surface by multivalent antigen-antibody complexes and recruited to lipid raft micro domains; monovalent ligand binding is insufficient to generate a signal.
This cross linking results in the localisation of FCGRs into lipid rafts and this may aid in their recruiting and complexing with additional signalling proteins associated with lipid rafts (Kono et al. 2002). This is followed by phosphorylation of the tyrosine residues within the ITAM located on the cytoplasmic portion of accessory gamma/zeta chains by membrane associated tyrosine kinases of the Src family (Park et al. 1993).
Where:
  FCGRIIIA:CD3G/CD3Z dimers = complex of CD3G/CD3Z dimers, FCGR3A
  CD3G/CD3Z dimers = any of CD3G homodimer, CD3G:CD3Z heterodimer, CD3Z homodimer
  CD3G homodimer = complex of 2 CD3G
  CD3G:CD3Z heterodimer = complex of CD3G, CD247-1
  CD3Z homodimer = complex of 2 CD247-1
  IgG-Ag:FCGRIIIA:CD3G/CD3Z dimers = complex of Antigen:IgG, FCGRIIIA:CD3G/CD3Z dimers
Evidence (PubMed): 12488490, 1314888, 12077245, 9000531, 2532305, 8408660, 2474607, 8408649
Followed by: step 4

3. Cross-linking of FCGRIA with IgG-coated Ag
Reaction: Antigen:IgG + FCGRIA:CD3G homodimer => IgG-Ag:FCGRIA:CD3G homodimer
Takes place in: plasma membrane
FCGRI is coded by three different genes (A, B, and C) and is expressed on most myeloid cells including monocytes, macrophages and dendritic cells (Allen & Seed 1988). FCGRI is a high affinity IgG receptor capable of binding monomeric IgG. FCGRI exists as a complex containing ligand (IgG) binding extracellular alpha-chain and homodimer of signal transducing FcR gamma (CD3G) chains, or a heterodimer of signal transducing FcR gamma and zeta chains (Ernst et al. 1993, Scholl & Geha 1993, van Vugt et al. 1996). The cytoplasmic domain of FCGRI does not have signaling motifs, however it is suggested that the gamma-subunit might be required for generating the phagocytic signal (Duchemin et al. 1994, Indik et al. 1995).
The first step in Fc-gamma receptor (FCGR) phagocytosis is binding and clustering of FCGRs by IgG-coated foreign particles. FCGR are clustered at the cell surface by multivalent antigen-antibody complexes and recruited to lipid raft micro domains; monovalent ligand binding is insufficient to generate a signal. This cross-linking results in the localization of FCGRs into lipid rafts and this may aid in recruiting and complexing with additional signalling proteins associated with lipid rafts (Bournazos et al. 2009, Kwiatkowska & Sobota 2001, Kono et al. 2002). This is followed by phosphorylation of the tyrosine residues with in the immuno tyrosine activation motif (ITAM) located on the cytoplasmic portion of accessory gamma/zeta chains by membrane-associated tyrosine kinases of the Src family (Duchemin et al. 1994, van Vugt et al. 1996).
Where:
  FCGRIA:CD3G homodimer = complex of FCGR1A, CD3G homodimer
  IgG-Ag:FCGRIA:CD3G homodimer = complex of Antigen:IgG, FCGRIA:CD3G homodimer
Evidence (PubMed): 7512959, 8541526, 8415618, 7516890, 8611682, 8327478, 12077245, 2974947
Followed by: step 4

4. Sequestering and phosphorylation Fc gamma receptors in the lipid rafts
Reaction: clustered IgG-Ag:FCGRs [plasma membrane] + 2 ATP [cytosol] => clustered IgG-Ag:p-FCGRs [plasma membrane] + 2 ADP [cytosol]
Catalyst: Src family kinases (SFKs) [cytosol], protein tyrosine kinase activity (EC 2.7.10.2)
After cross linking, Fc gamma receptors are sequestered to lipid rafts where they are complexed with some of the tyrosine kinases of Src family and undergo phosphorylation on the tyrosine residues contained in conserved ITAM sequences. At least six out of nine members of the Src family kinases (SRC, FYN, FGR, HCK, YES and LYN ) have been identified in the phagocytic cells and are implicated in the initiation of Fc gamma mediated signaling. (Suzuki et al. 2000, Majeed et al. 2001, Kwiatkowska et al. 2003). Some of these kinases have been found associated with specific receptors. In monocytes HCK and LYN have been found associated with FCGRI (Durden et al. 1995), whereas only HCK with FCGRIIA (Ghazizadeh et al. 1994) while FGR in neutrophils (Hamada et al. 1993) and LCK in NK cells with FCGRIIIA (Pignata et al. 1993)
The implication of Src kinases in phosphorylation was first supported by pharmacological findings that herbimycin A, a tyrosine kinase inhibitor relatively specific for Src-family kinases, potently suppressed Fc receptor mediated functions (Greenberg et al. 1993, Suzuki et al. 2000). However, their particular involvement in phagocytosis remains unclear, as targeted disruption of single or multiple Src family genes did not result in significant alterations in phagocytosis (Hunter et al. 1993, Fitzer Attas et al. 2000, Suzuki et al. 2000). HCK, FGR and LYN triple-deficient (-/-) macrophages have shown significant delays in FCGR mediated phagocytosis, but these deficiencies do not completly disrupt the process (Fitzer Attas et al. 2000).
Tyrosine residues Y288 and Y304 (Y282 and Y298 according to the literature reference, it is 6 residues shorter compared to uniprot entry due to an alternate initiation codon usage), within ITAM sequence in the cytoplasmic domain of FCGRIIA are the key target sites that are phosphorylated by Src family kinases (Mitchell et al, 1994). In case of FCGRIA and FCGRIIIA the specific tyrosine residues within ITAMs of the associated gamma/zeta chains are phosphorylated by activated Src family kinases (SFKs) (Park et al. 1993).
Where:
  clustered IgG-Ag:FCGRs = complex of FCGRs, Antigen:IgG
  FCGRs = any of FCGR2A, FCGRIA:CD3G homodimer, FCGRIIIA:CD3G/CD3Z dimers
  clustered IgG-Ag:p-FCGRs = complex of Antigen:IgG, p-FCGRs
  p-FCGRs = any of FCGRIA:p-Y160,Y171-CD3G dimer, FCGRIIIA:p-2Y-CD3G/p-6Y-CD3Z dimers, p-Y288,Y304-FCGR2A
  FCGRIA:p-Y160,Y171-CD3G dimer = complex of FCGR1A, p-Y160,Y171-CD3G dimer
  p-Y160,Y171-CD3G dimer = complex of 2 p-Y160,Y171-CD3G
  p-Y160,Y171-CD3G: with O4'-phospho-L-tyrosine at 160, O4'-phospho-L-tyrosine at 171
  FCGRIIIA:p-2Y-CD3G/p-6Y-CD3Z dimers = complex of FCGR3A, p-CD3 dimers
  p-CD3 dimers = any of p-Y160,Y171-CD3G dimer, p-Y160,Y171-CD3G:p-6Y-CD3Z, p-6Y-CD247 dimer
  p-Y160,Y171-CD3G:p-6Y-CD3Z = complex of p-6Y-CD247, p-Y160,Y171-CD3G
  p-6Y-CD247: with O4'-phospho-L-tyrosine at 72, O4'-phospho-L-tyrosine at 83, O4'-phospho-L-tyrosine at 111, O4'-phospho-L-tyrosine at 123, O4'-phospho-L-tyrosine at 142, O4'-phospho-L-tyrosine at 153
  p-6Y-CD247 dimer = complex of 2 p-6Y-CD247
  p-Y288,Y304-FCGR2A: with O4'-phospho-L-tyrosine at 288, O4'-phospho-L-tyrosine at 304
  Src family kinases (SFKs) = any of SRC-1, LYN, FGR, Hck-1, Fyn, YES1
Evidence (PubMed): 8327512, 8258691, 8405229, 10861086, 8408660, 7521687, 16921024, 8132624, 9000504, 11698501, 10684859, 1372004, 7535819, 12508114
Followed by: step 5

5. Recruitment of SYK to phosphorylated ITAMs
Reaction: clustered IgG-Ag:p-FCGRs [plasma membrane] + SYK [cytosol] => clustered IgG-Ag:p-FCGRs:SYK [plasma membrane]
SYK is a tyrosine kinase related to ZAP70 that is expressed in all hematopoietic cells and coimmunoprecipitates with the gamma chain associated with FCGRIIIA in macrophages and with FCERI in mast cells. SYK is very important for FCGR phagocytosis and is recruited to these phosphorylated ITAM residues through its two SRC homology 2 (SH2) domains (Agarwal et al. 1993). When SYK kinase expression is inhibited with antisense oligonucleotides both in vitro and in vivo, phagocytosis and inflammation are abolished (Matsuda et al. 1997). The domain structure of SYK comprises a regulatory region at the N-terminus consisting of a pair of SH2 domains separated by an inter-SH2 linker called interdomain A, an SH2-domain-kinase linker termed interdomain B, and a C-terminal kinase domain (Arias-Palomo et al. 2009). In resting state SYK exists in an auto-inhibited conformation by the interactions between the SH2-SH2 regulatory region and the inter-SH2 linker and the catalytic domain. This interdomain interaction reduces the conformational flexibility required by the kinase domain for catalysis (Arias-Palomo et al. 2007). Changes in the orientation of the SH2 domains could control the disruption of the auto inhibitory interactions and the activation of SYK. These movements could be totally or partially induced by the binding to phosphorylated ITAMs and/or phosphorylation of tyrosine residues in interdomain A or B (Arias-Palomo et al. 2009). Tsang et al. suggested that SYK functions as an OR-gate switch with respect to phosphorylation and ITAM binding, as either one stimulus OR the other is sufficient to cause full activation (Tsang et al. 2008).
Where:
  clustered IgG-Ag:p-FCGRs:SYK = complex of clustered IgG-Ag:p-FCGRs, SYK
Evidence (PubMed): 8226994, 7522622, 8340414, 7530449, 8862523, 9314552, 18818202, 18021750
Followed by: step 6
Leads on, in another pathway, to: Phosphorylation of SYK

6. Phosphorylation of SYK by Src kinases
Reaction: 6 ATP [cytosol] + clustered IgG-Ag:p-FCGRs:SYK [plasma membrane] => 6 ADP [cytosol] + clustered IgG-Ag:p-FCGRs:p-6Y-SYK [plasma membrane]
Catalyst: clustered IgG-Ag:p-FCGRs:SYK [plasma membrane], protein tyrosine kinase activity (EC 2.7.10.2)
Multiple sites of phosphorylation are known to exist in SYK, which both regulate its activity and also serve as docking sites for other proteins. Some of these sites include Y131 of interdomain A, Y323, Y348, and Y352 of interdomain B, and Y525 and Y526 within the activation loop of the kinase domain and Y630 in the C-terminus (Zhang et al. 2002, Lupher et al. 1998, Furlong et al. 1997). Phosphorylation of these tyrosine residues disrupts autoinhibitory interactions and results in kinase activation even in the absence of phosphorylated ITAM tyrosines (Tsang et al. 2008). SYK is primarily phosphorylated by Src family kinases and this acts as an initiating trigger by generating few molecules of activated SYK which are then involved in major SYK autophosphorylation (Hillal et al. 1997).
Where:
  clustered IgG-Ag:p-FCGRs:p-6Y-SYK = complex of clustered IgG-Ag:p-FCGRs, p-6Y-SYK
  p-6Y-SYK: with O4'-phospho-L-tyrosine at 348, O4'-phospho-L-tyrosine at 352, O4'-phospho-L-tyrosine at 525, O4'-phospho-L-tyrosine at 526, O4'-phospho-L-tyrosine at 131, O4'-phospho-L-tyrosine at 323
Evidence (PubMed): 9857068, 9050880, 12417718, 9042338, 18818202
Leads on, in another pathway, to: Recruitment of VAV1 to p-6Y-SYK

Members (91): CD247, CD3G, FCGR1A, FCGR2A, FCGR3A, FGR, FYN, HCK, IGHG1, IGHG2, IGHG3, IGHG4, IGHV, IGHV1-2, IGHV1-46, IGHV1-69, IGHV2-5, IGHV2-70, IGHV3-11, IGHV3-13, IGHV3-23, IGHV3-30, IGHV3-33, IGHV3-48, IGHV3-53, IGHV3-7, IGHV3-9, IGHV4-34, IGHV4-39, IGHV4-59, IGHV7-81, IGKC, IGKV1-12, IGKV1-16, IGKV1-17, IGKV1-5, IGKV1D-12, IGKV1D-16, IGKV1D-33, IGKV1D-39, IGKV2-29, IGKV2-30, IGKV2D-28, IGKV2D-30, IGKV2D-40, IGKV3-11, IGKV3-15, IGKV3-20, IGKV3D-20, IGKV4-1, IGKV5-2, IGLC1, IGLC2, IGLC3, IGLC6, IGLC7, IGLV, IGLV1-36, IGLV1-40, IGLV1-44, IGLV1-47, IGLV1-51, IGLV10-54, IGLV11-55, IGLV2-11, IGLV2-14, IGLV2-18, IGLV2-23, IGLV2-33, IGLV2-8, IGLV3-1, IGLV3-12, IGLV3-16, IGLV3-19, IGLV3-21, IGLV3-22, IGLV3-25, IGLV3-27, IGLV4-3, IGLV4-60, IGLV4-69, IGLV5-37, IGLV5-45, IGLV6-57, IGLV7-43, IGLV7-46, IGLV8-61, LYN, SRC, SYK, YES1

Pathway: FCGR activation
Reactome R-HSA-2029481

Part of: Fcgamma receptor (FCGR) dependent phagocytosis

Cross-linking of FCGRs with IgG coated immune complexes results in tyrosine phosphorylation of the immuno tyrosine activation motif (ITAMs) of the rececptor by membrane-bound tyrosine kinases of the SRC family. The phosphorylated ITAM tyrosines serve as docking sites for Src homology 2 (SH2) domain-containing SYK kinase. Recruitment and activation of SYK is critical for FCGR-mediated signaling in phagocytosis, but the exact role of SYK in this process is unclear. Activated SYK then transmits downstream signals leading to actin polymerization and particle internalization.
Evidence (PubMed): 12488490, 18322649, 17050193